Cell Cycle Regulation by Integrin-Mediated Adhesion
Cell Cycle Regulation by Integrin-Mediated Adhesion. Siamak A. Kamranvar, et al. Cells. 2022 Aug;11(16):2521. PMC9406542, F3

The schematic side view picture indicates cell rounding and the remnants of cell adhesions. The activation of cyclin B/CDK1 and the downstream degradation of kindlin and activation of the RhoA pathway, together with the inactivation of RAP1-GTPase are described as the main mechanisms for cell rounding in mitosis.
